Compound: Avermectin B1b
KEGG compound C11967

## Properties
* Formula: C47H70O14
* Exact mass: 858.4766
* Mol weight: 859.05

## Reactions
* Avermectin B1b monosaccharide + dTDP-L-oleandrose <=> Avermectin B1b + dTDP (R06497, EC 2.4.1.-)

## Pathways
* Biosynthesis of 12-, 14- and 16-membered macrolides (map00522)
* Metabolic pathways (map01100)
* Biosynthesis of secondary metabolites (map01110)

## Modules
* Avermectin biosynthesis, 2-methylbutanoyl-CoA/isobutyryl-CoA => 6,8a-Seco-6,8a-deoxy-5-oxoavermectin 1a/1b aglycone => avermectin A1a/B1a/A1b/B1b (M00777)

## Classification
* Lipids > PK  Polyketides > PK04 Macrolides and lactone polyketides

## Cross-references
* CAS: 65195-56-4
* PubChem: 14128
* ChEBI: 29537
* LIPIDMAPS: LMPK04000020
* NIKKAJI: J33.375A
